DIN7 (SGD:S000002671)
Organism: Saccharomyces cerevisiae S288C
Type: Gene Ontology causal activity model

Annotated activities:
- DIN7 has 5'-3' DNA exonuclease activity [mutant phenotype: PMID 23598996]
- DIN7 acts in DNA repair [direct assay: PMID 9079876]
Other statements:
- DIN7 (located in mitochondrion) [direct assay: PMID 10628970]